EC 2.1.1.309: 18S rRNA (guanine1575-N7)-methyltransferase (BRENDA)
Reaction: S-adenosyl-L-methionine + guanine1575 in 18S rRNA = S-adenosyl-L-homocysteine + N7-methylguanine1575 in 18S rRNA
Class: Transferases > Transferring one-carbon groups > Methyltransferases
Synonyms: 18S rRNA methyltransferase, BUD23, rRNA methyltransferase Bud23, WBSCR22, WBSCR22-TRMT112

White, J.; Li, Z.; Sardana, R.; Bujnicki, J.M.; Marcotte, E.M.; Johnson, A.W. Bud23 methylates G1575 of 18S rRNA and is required for efficient nuclear export of pre-40S subunits (2008), Mol. Cell. Biol., 28, 3151-3161.
Organisms: Saccharomyces cerevisiae
Protein: BUD23 (P25627)
Natural substrates and products: S-adenosyl-L-methionine + guanine1575 in 18S rRNA -> S-adenosyl-L-homocysteine + N7-methylguanine1575 in 18S rRNA
Function: malfunction (deletion of BUD23 leads to severely impaired growth, reduced levels of the small (40S) ribosomal subunit, and a block in processing 20S rRNA to 18S rRNA, a late step in 40S maturation); physiological function (Bud23 protein, but not its methyltransferase activity, is important for biogenesis and export of the 40S subunit in yeast)
Names used: BUD23

Figaro, S.; Wacheul, L.; Schillewaert, S.; Graille, M.; Huvelle, E.; Mongeard, R.; Zorbas, C.; Lafontaine, D.L.; Heurgue-Hamard, V. Trm112 is required for Bud23-mediated methylation of the 18S rRNA at position G1575 (2012), Mol. Cell. Biol., 32, 2254-2267.
Organisms: Saccharomyces cerevisiae
Natural substrates and products: Trm112 interacts directly with Bud23 in vitro and that it is required for Bud23 stability in vivo; S-adenosyl-L-methionine + guanine1575 in 18S rRNA -> S-adenosyl-L-homocysteine + N7-methylguanine1575 in 18S rRNA
Cofactors: S-adenosyl-L-methionine
Activators (+): TRM112 (Trm112 is a small zinc finger protein of 15 kDa which acts as a coactivator of several class I S-adenosyl-L-methionine (SAM)-dependent MTases. Trm112 interacts directly with Bud23 in vitro and that it is absolutely required for Bud23 stability in vivo. Trm112 increases the solubility of Bud23)
Function: evolution (Bud23 is a class I S-adenosyl-L-methionine (SAM)-dependent MTase); malfunction (trm112DELTA cells are deficient for Bud23-mediated 18S rRNA methylation at position G1575 and for small ribosome subunit formation. Bud23 failure to bind nascent preribosomes activates a nucleolar surveillance pathway involving the TRAMP complexes, leading to preribosome degradation); metabolism (Bud23 failure to bind nascent preribosomes activates a nucleolar surveillance pathway involving the TRAMP complexes, leading to preribosome degradation)
Stability: Trm112 interacts directly with Bud23 in vitro and that it is required for Bud23 stability in vivo
Cloning: recombinant co-expression of His6-tagged Bud23 with untagged Trm112 in Escherichia coli
Purification: tandem purification of recombinant His6-tagged Bud23 with untagged Trm112 by nickel affinity chromatography from Escherichia coli, Trm112 increases the solubility of Bud23
Names used: 18S rRNA methyltransferase; BUD23

Zorbas, C.; Nicolas, E.; Wacheul, L.; Huvelle, E.; Heurgue-Hamard, V.; Lafontaine, D.L. The human 18S rRNA base methyltransferases DIMT1L and WBSCR22-TRMT112 but not rRNA modification are required for ribosome biogenesis (2015), Mol. Biol. Cell, 26, 2080-2095.
Organisms: Homo sapiens
Protein: BUD23 (O43709) (WBS22; gene WBSCR22)
Natural substrates and products: secondary structure of the 18S rRNA, overview; S-adenosyl-L-methionine + guanine10 in tRNA -> S-adenosyl-L-homocysteine + N2-methylguanine10 in tRNA (m7G1639 methylation)
Cofactors: a multifunctional methyltransferase subunit TRM112-like protein with methyltransferase activity participates both in methylation of protein and tRNA species. TRMT112 is required for WBSCR22 metabolic stability; S-adenosyl-L-methionine
Activators (+): TRMT112 (a multifunctional methyltransferase subunit TRM112-like protein with methyltransferase activity, it participates both in methylation of protein and tRNA species. TRMT112 is required for WBSCR22 metabolic stability)
Function: evolution (WBSCR22-TRMT112 is the functional homologue of Saccharomyces cerevisiae Bud23-Trm112); malfunction (HeLa cells depleted of WBSCR22 show a mild reduction in 30S, indicative of reduced cleavage at site 2, and significant accumulation of 18S-E revealing inhibition of cleavage at site 3. Long and short truncated forms of 18S precursors are detected. On WBSCR22 depletion, the amount of mature 18S rRNA is markedly reduced and the 28S/18S rRNA ratio consequently increased. TRMT112 depletion leads to processing phenotypes largely similar to those observed upon WBSCR22 depletion (moderate 30S reduction and accumulation of 18S-E). The processing defects do not depend on p53 and are essentially the same, with minor differences, in different cell types. Kinetics of the pre-rRNA processing defects in HeLa cells by in vivo metabolic labeling, phenotype, overview); metabolism (DIMT1L, WBSCR22, and TRMT112 are required for distinct pre-rRNA processing steps, and the pre-rRNA processing defects are conserved in different cell types and do not depend on p53); physiological function (the enzyme is required for distinct pre-rRNA processing reactions leading to synthesis of 18S rRNA. In human cells riboosome biogenesis requires the presence of the modification enzyme rather than its RNA-modifying catalytic activity. Methylation activity of WBSCR22-TRMT112 is not necessary for pre-rRNA processing)
Localisation: nucleus
Source tissue: fibroblast; HeLa cell
Variants: enzyme depletion by siRNA treatment
Names used: WBSCR22; WBSCR22-TRMT112

Letoquart, J.; Huvelle, E.; Wacheul, L.; Bourgeois, G.; Zorbas, C.; Graille, M.; Heurgue-Hamard, V.; Lafontaine, D.L. Structural and functional studies of Bud23-Trm112 reveal 18S rRNA N7-G1575 methylation occurs on late 40S precursor ribosomes (2014), Proc. Natl. Acad. Sci. USA, 111, E5518-E5526.
Organisms: Saccharomyces cerevisiae
Protein: BUD23 (P25627)
Natural substrates and products: Bud23-Trm112 interacts directly with the box C/D snoRNA U3-associated DEAH RNA helicase Dhr1 supposedly involved in central pseudoknot formation. Bud23Trm112 might also contribute to controlling formation of this irreversible and dramatic structural reorganization essential to overall folding of small subunit rRNA; S-adenosyl-L-methionine + guanine1575 in 18S rRNA -> S-adenosyl-L-homocysteine + N7-methylguanine1575 in 18S rRNA (Bud23 is active in 18S rRNA N7G methylation as a heterodimer in a complex with Trm112. Trm112 is a small zinc finger protein that interacts with and activates three class I MTases in addition to Bud23. N7-methylguanosine introduced at position 1575 on 18S rRNA by Bud23-Trm112 is at a ridge forming a steric block between P- and E-site tRNAs. G1575 is coordinated by a network of conserved Bud23 residues, overview)
Cofactors: S-adenosyl-L-methionine
Metals and ions: Zn2+ (required)
Function: Bud23 and Trm112 interact through formation of a beta-zipper involving main-chain atoms, burying an important hydrophobic surface and stabilizing the complex. The structures reveal that the coactivator Trm112 undergoes an induced fit to accommodate its methyltransferase (MTase) partner, identification of Bud23 residues important for Bud23-Trm112 complex formation and recruitment to pre-ribosomes; physiological function (Bud23-Trm112 is required for efficient pre-rRNA processing steps leading to 18S rRNA synthesis and methylation of 18S rRNA at position G1575. Identification amd localization of Bud23Trm112 contacts with precursor ribosomes. The essential helicase Dhr1 interacts directly with Bud23-Trm112, proposing a concerted action of these proteins in ribosome assembly. The methyltransferase activity of Bud23-Trm112 is required for pre-rRNA processing are disconnected in time. Though Bud23-Trm112 binds precursor ribosomes at an early nucleolar stage, m7G methylation occurs at a late step of small subunit biogenesis, implying specifically delayed catalytic activation. Bud23-Trm112 interacts directly with the box C/D snoRNA U3-associated DEAH RNA helicase Dhr1 supposedly involved in central pseudoknot formation suggesting that Bud23-Trm112 might also contribute to controlling formation of this irreversible and dramatic structural reorganization essential to overall folding of small subunit rRNA. Formation of the Bud23-Trm112 complex is required for efficient 18S rRNA maturation)
Variants: D112A (site-directed mutagenesis); D112R (site-directed mutagenesis, methylation inactive mutant); D77A (site-directed mutagenesis, methylation inactive mutant, 25% remaining S-adenosyl-L-methionine binding activity); D94A (site-directed mutagenesis); D94R (site-directed mutagenesis); E18A (site-directed mutagenesis); I31W (site-directed mutagenesis, methylation inactive mutant, 25% remaining S-adenosyl-L-methionine binding activity); K21E/R27E (site-directed mutagenesis, methylation inactive mutant); M96A (site-directed mutagenesis); protein levels and cell growth of mutants compared to wild-type, overview. Reconstitution of Dhr1-Bud23-Trm112 ternary complex by mixing Bud23-Trm112 with a 1.5 M excess of Dhr1[58-270] in 20 mM Tris·HCl, pH 7.5, 50 mM NaCl, 0.010 mM ZnCl2, 5 mM 2-mercaptoethanol; S118E (site-directed mutagenesis, methylation and S-adenosyl-L-methionine binding inactive mutant); S118R (site-directed mutagenesis, methylation and S-adenosyl-L-methionine binding inactive mutant); W122A (site-directed mutagenesis, methylation inactive mutant); Y159A (site-directed mutagenesis, methylation inactive mutant, 50% remaining S-adenosyl-L-methionine binding activity); Y22A (site-directed mutagenesis, methylation inactive mutant)
pH optimum: 7.5 (assay at)
Crystal structure: analysis of crystal structures of Bud23-Trm112 MTase complexes, overview
Cloning: recombinant expression of wild-type and mutant enzymes
Names used: BUD23

Sardana, R.; White, J.P.; Johnson, A.W. The rRNA methyltransferase Bud23 shows functional interaction with components of the SSU processome and RNase MRP (2013), RNA, 19, 828-840.
Organisms: Saccharomyces cerevisiae
Protein: diverse strains
Natural substrates and products: BUD23 physically interacts with middle-stage 40S biogenesis factors; S-adenosyl-L-methionine + guanine10 in tRNA -> S-adenosyl-L-homocysteine + N2-methylguanine10 in tRNA (conserved methylation of G1575 of 18S rRNA, in the P-site of the small subunit of the ribosome, Bud23 methylates G1575 in 18S rRNA in a helix that stacks coaxially with the central pseudoknot. Bud23 protein, but not its methyltransferase activity, is important for its function)
Substrates and products: S-adenosyl-L-methionine + guanine10 in tRNA -> S-adenosyl-L-homocysteine + N2-methylguanine10 in tRNA (Site A2 is the primary cleavage site for separating the precursors of 18S and 25S rRNAs)
Cofactors: S-adenosyl-L-methionine
Function: malfunction (DELTAbud23 mutants have severely reduced small subunit levels and showa general failure in cleavage at site A2 during rRNA processing. A2 cleavage in a DELTAbud23 mutant is inefficient, with a marked reduction in the levels of 27S A2 intermediate. In the absence of A2 cleavage, cleavage at A3 is likely to be essential for separating the precursors for 40S and 60S processing. The strong negative genetic interaction observed between DELTAbud23 and RNase MRP components may reflect such a block in rRNA processing. Utp14 particle in a DELTAbud23 mutant contains U3 snoRNA but lacks 20S pre-rRNA. Phenotypes, overview. Although BUD23 is not essential for viability, deletion of the gene results in a severe slow-growth phenotype); physiological function (Bud23 is responsible for the conserved methylation of G1575 of 18S rRNA, in the P-site of the small subunit of the ribosome. Bud23 protein, but not its methyltransferase activity, is important for its function. Bud23 is required for efficient A2 cleavage. Bud23 is required for the proper localization of small subunit components, UTP proteins mislocalize to the nucleoplasm in the absence of Bud23)
Localisation: nucleus
Variants: generation of a DELTAbud23 deletion mutant strain which is mated with a subset of temperature-sensitive mutant strains, sporulated, and dissected at room temperature, growth and fitness analysis of the cells. The RNase MRP components Pop3, Pop4, and Snm1 show strong negative genetic interaction with DELTAbud23. Deletion of BUD23 results in steady-state enrichment of nucleoplasmic localization of several small subunit processome components. Utp14 complexes in the absence of Bud23 lack several ribosomal proteins, possibly reflecting stalled assembly intermediates. The lack of disassembly may also be indirectly responsible for the nuclear export defect in the DELTAbud23 mutant
Names used: BUD23; rRNA methyltransferase Bud23